Regulated entity: IL5
Type: protein
Organism: Homo sapiens
Identifier: P05113
Protein name: Interleukin-5

Curated causal relations that act on it:
1. Degranulation (phenotype) up-regulates the quantity of IL5 (indirect).
  Evidence (PMID 17259966; Homo sapiens, mast cell): The array of mediators released by human mast cells is enormous and explains how mast cells can be involved in so many different physiological and pathophysiological functions. Of particular relevance [...] cytokines, such as IL-3 -basophil recruitment and activation-, IL-5 -eosinophil recruitment and activation- and IL-13 -induction of IgE synthesis by B cells.